Organism: Homo sapiens

Regulation collected from pathway and interaction resources:
- [this gene product] ([this gene product]) activates [this gene product] [HINT, Kinexus, NetPath, SIGNOR, SPIKE, iPTMnet; PMID 27712055, 28771350, 18270262, 14681216, 12374799, 17190791, 20936779]
- WNK3 (Serine/threonine-protein kinase WNK3) activates [this gene product] [HINT, PhosphoSite, SIGNOR, Sparser, iPTMnet; PMID 32707033, 35271311, 18270262, 22032326, 25542968, 34083438]
- KLHL3 (Kelch-like protein 3) inhibits [this gene product] [BioGRID, ELM, HINT, SIGNOR; PMID 29904119, 32790646, 23838290, 23387299, 26286618]
- AKT1 (RAC-alpha serine/threonine-protein kinase) activates [this gene product] [HPRD, Kinexus, PhosphoPoint, PhosphoSite, RLIMS-P, SIGNOR, Wang, iPTMnet, phosphoELM; PMID 14611643, 16081417, 22119528, 21355052]
- WNK2 (Serine/threonine-protein kinase WNK2) activates [this gene product] [HINT, PhosphoSite, SIGNOR, SPIKE, Sparser, iPTMnet; PMID 35271311, 22032326, 20936779]
- CUL3+RBX1+SKP1 complex inhibits [this gene product] [SIGNOR; PMID 23387299, 23838290]
- SGK1 (Serine/threonine-protein kinase Sgk1) activates [this gene product] [HPRD, KEGG, Kinexus, NetworKIN, PhosphoSite, iPTMnet, phosphoELM; PMID 16081417, 17570479]
- ATM (Serine-protein kinase ATM) acts on [this gene product] [SPIKE; PMID 17525332]
- ATR (Serine/threonine-protein kinase ATR) acts on [this gene product] [SPIKE; PMID 17478428]
- KLHL2 (Kelch-like protein 2) inhibits [this gene product] [ELM, SIGNOR; PMID 23838290]
- RPS6KA5 (Ribosomal protein S6 kinase alpha-5) acts on [this gene product] [HPRD, Kinexus, PhosphoSite, iPTMnet, phosphoELM; PMID 16081417]
- Signalling regulators without a cited paper, each acts on [this gene product]: MTOR [HPRD, PhosphoSite, iPTMnet, phosphoELM]; PDK1 [HPRD, PhosphoSite, phosphoELM]
- Signalling regulators without a cited paper, each activates [this gene product]: PAK4 [PhosphoNetworks, Wang]
- AR (Androgen receptor) regulates transcription of [this gene product] [HTRIdb; PMID 20610535]
- FOXP3 (Forkhead box protein P3) regulates transcription of [this gene product] [HTRIdb; PMID 20554955]
- TP73 (Tumor protein p73) regulates transcription of [this gene product] [HTRIdb; PMID 21245298]
- hsa-miR-192-5p targets the mRNA of [this gene product] [miRTarBase, miRecords; PMID 20813867]
- hsa-miR-199a-5p targets the mRNA of [this gene product] [miRTarBase; PMID 24299514]
- hsa-miR-215-5p targets the mRNA of [this gene product] [miRTarBase; PMID 20813867]
- hsa-miR-27a targets the mRNA of [this gene product] [miRTarBase; PMID 26378023]
- Phosphorylation at Thr60 by AKT1 [HPRD, KEA, PhosphoSite, RLIMS-P, SIGNOR, phosphoELM; PMID 16081417, 21355052]; SGK1 [HPRD, KEA, PhosphoSite, phosphoELM; PMID 16081417, 17570479]; RPS6KA5 [HPRD, KEA, PhosphoSite, phosphoELM; PMID 16081417]; PDK1 [HPRD, PhosphoSite, phosphoELM]
- Phosphorylation at Ser382 by [this gene product] [KEA, PhosphoSite, RLIMS-P, SIGNOR, Sparser; PMID 18270262, 12374799, 17190791, 22032326]; WNK3 [PhosphoSite, SIGNOR, Sparser; PMID 22032326]; WNK2 [PhosphoSite, SIGNOR, Sparser; PMID 22032326]
- Phosphorylation at Ser2032 by MTOR [PhosphoSite]
- Phosphorylation at Ser2292 by MTOR [HPRD, PhosphoSite, phosphoELM]
- Binding partners, no direction known: ATXN1 [HPRD, SPIKE; PMID 16713569]; BAG3 [SPIKE; PMID 20936779]; CLTC [HINT, SPIKE; PMID 26496610, 20936779]; COPS5 [SPIKE; PMID 20936779]; CSDE1 [SPIKE; PMID 20936779]; FLNC [SPIKE; PMID 20936779]; MAP2K1 [SPIKE; PMID 20936779]; MT-ATP8 [SPIKE; PMID 20936779]; PRKAR1A [SPIKE; PMID 20936779]; PRKAR1B [HINT, SPIKE; PMID 33961781, 20936779]; RANBP9 [SPIKE; PMID 20936779]; SLC9A1 [SPIKE; PMID 20936779]; TNRC6A [SPIKE; PMID 20936779]; TSC22D1 [SPIKE; PMID 20936779]; YWHAE [HINT, IntAct, SPIKE; PMID 35271311, 20936779, 36931259]; YWHAZ [HINT, IntAct, SPIKE; PMID 35271311, 20936779]; ZNF106 [SPIKE; PMID 20936779]

Intercellular roles and location: extracellular, intracellular, receptor
NetPath pathways: Epidermal growth factor receptor (EGFR)

Target: WNK1
Identifier: Q9H4A3
Protein name: Serine/threonine-protein kinase WNK1